Pathway: 1,4-dihydroxy-2-naphthoate biosynthesis
Organism: Renibacterium salmoninarum (strain ATCC 33209 / DSM 20767 / JCM 11484 / NBRC 15589 / NCIMB 2235)

Class: Quinol/quinone metabolism

Sub-pathway: 1,4-dihydroxy-2-naphthoate from chorismate
Step 2 of 7: 2-succinyl-5-enolpyruvyl-6-hydroxy-3-cyclohexene-1-carboxylate synthase, gene menD (RSal33209_2643), UniProt A9WRT6, EC 2.2.1.9
  isochorismate + 2-oxoglutarate + H(+) = 5-enolpyruvoyl-6-hydroxy-2-succinyl-cyclohex-3-ene-1-carboxylate + CO2 [RHEA:25593]
  Cofactors: Mg(2+), Mn(2+), thiamine diphosphate
  Function: Catalyzes the thiamine diphosphate-dependent decarboxylation of 2-oxoglutarate and the subsequent addition of the resulting succinic semialdehyde-thiamine pyrophosphate anion to isochorismate to yield 2-succinyl-5-enolpyruvyl-6-hydroxy-3-cyclohexene-1-carboxylate (SEPHCHC).
  Evidence for the pathway: by sequence model
